Pathway figure: Diagram of metabolic interactions between neurons and glia
Paper: Stable isotope-resolved metabolomic analysis of lithium effects on glial-neuronal metabolism and interactions. Teresa W.-M. Fan, et al. Metabolomics. ;6(2):165-179. PMC2903070, Fig. 8
Text mining of the figure suggests these Homo sapiens genes: PDHA1, DLAT, PDHA2, PDHX, PDHB, DLD, SLC1A2

Caption: Diagram of metabolic interactions between neurons and glia. This diagram summarizes neuronal and glial metabolism as well as their interactions revealed by SIRM and consistent with the literature. Neurons and glia metabolize glucose via glycolysis and the Krebs cycle to generate the neurotransmitter Glu and energy (ATP). During brain activation, Glu is released by neurons into the synaptic cleft, which is then transported to the surrounding glial end processes via glutamate transport 1 (GLT1). Once in the glia, Glu is converted to glutamine (Gln) by glutamine synthetase (GS). Gln is then released by the glia, transported into the neurons, and converted to Glu by phosphate-activated glutaminase (Glnase), which completes the Glu/Gln cycle (; ; ; ; ). Lithium stimulates glycolysis and lactate/Ala production as well as anaplerotic pyruvate carboxylation (PC) in the glia. Both lactate and Ala are ultimately transferred to neurons where they are used as oxidative substrates for ATP production and/or precursor for Glu synthesis. The neuronal pathways from lactate to Glu involve conversion of lactate to pyruvate, followed by either the pyruvate dehydrogenase (PDH) or the PC pathway in the Krebs cycle, the latter of which is enhanced by lithium. Red glucose depicts [U-13C]-glucose while green lactate and Ala represents 13C-3-lactate and 13C-2,3-Ala, respectively. Block arrows indicate transport processes. Italicized texts denote enzymes or pathways, red arrows in glia indicate glucose-associated pathways activated by lithium, and orange arrow in neurons represents activation of PC linked to both lactate and glucose metabolism. Black, red, and green dots depict Glu in neurons, synaptic cleft, and glia, respectively
